RHEA:46380: 7alpha-hydroxycholesterol + reduced [NADPH--hemoprotein reductase] + O2 = (24S)-7alpha-dihydroxycholesterol + oxidized [NADPH--hemoprotein reductase] + H2O + H(+)

Left side:
- 7alpha-hydroxycholesterol [7α-hydroxycholesterol]: CHEBI:17500; formula C27H46O2, charge 0; SMILES CC(C)CCC[C@@H](C)[C@H]1CC[C@H]2[C@@H]3[C@H](O)C=C4C[C@@H](O)CC[C@]4(C)[C@H]3CC[C@]12C
- reduced [NADPH--hemoprotein reductase]: GENERIC:11964; reactive part FMNH2 (CHEBI:57618)
- O2 [dioxygen]: CHEBI:15379; formula O2, charge 0; SMILES O=O
Right side:
- (24S)-7alpha-dihydroxycholesterol [(24S)-7α,24-dihydroxycholesterol]: CHEBI:37640; formula C27H46O3, charge 0; SMILES CC(C)[C@@H](O)CC[C@@H](C)[C@H]1CC[C@H]2[C@@H]3[C@H](O)C=C4C[C@@H](O)CC[C@]4(C)[C@H]3CC[C@]12C
- oxidized [NADPH--hemoprotein reductase]: GENERIC:11965; reactive part FMN (CHEBI:58210)
- H2O [water]: CHEBI:15377; formula H2O, charge 0; SMILES O
- H(+) [hydron]: CHEBI:15378; formula H, charge 1; SMILES [H+]
Reaction SMILES (left to right): [H][C@]12CC[C@@]3(C)[C@@]([H])(CC[C@]3([H])[C@H](C)CCCC(C)C)[C@]1([H])[C@H](O)/C=C1/C[C@@H](O)CC[C@@]12C.CC1=C(C)C=C2C(=C1)NC1=C(NC(=O)NC1=O)N2C[C@H](O)[C@H](O)[C@H](O)COP(=O)([O-])[O-].O=O>>[H][C@]12CC[C@@]3(C)[C@@]([H])(CC[C@]3([H])[C@H](C)CC[C@H](O)C(C)C)[C@]1([H])[C@H](O)/C=C1/C[C@@H](O)CC[C@@]12C.CC1=C(C)C=C2C(=C1)/N=C1/C(=O)[N-]C(=O)N=C1N2C[C@H](O)[C@H](O)[C@H](O)COP(=O)([O-])[O-].[H]O[H].[H+]
Status: approved, chemically balanced.

Enzymes curated in Swiss-Prot (2 proteins, 2 organisms):
- Homo sapiens (Human): CYP46A1, Cholesterol 24-hydroxylase (Q9Y6A2; physiological direction left-to-right; experimental; PMID:14640697)
- Mus musculus (Mouse): Cyp46a1, Cholesterol 24-hydroxylase (Q9WVK8; physiological direction left-to-right; by similarity)

Literature: PMID:14640697
